# DKK1+LRP6 complex

Organism: Homo sapiens

## Subunits
Dickkopf-related protein 1 (DKK1, UniProt O94907). Antagonizes canonical Wnt signaling by inhibiting LRP5/6 interaction with Wnt and by forming a ternary complex with the transmembrane protein KREMEN that promotes internalization of LRP5/6 (PubMed:22000856). DKKs play an important role in vertebrate development, where they locally inhibit Wnt regulated processes such as antero-posterior axial patterning, limb development, somitogenesis and eye formation. In the adult, Dkks are implicated in bone formation and bone disease, cancer and Alzheimer disease (PubMed:17143291). Inhibits the pro-apoptotic function of KREMEN1 in a Wnt-independent manner, and has anti-apoptotic activity (By similarity).
Low-density lipoprotein receptor-related protein 6 (LRP6, UniProt O75581). Component of the Wnt-Fzd-LRP5-LRP6 complex that triggers beta-catenin signaling through inducing aggregation of receptor-ligand complexes into ribosome-sized signalsomes. Cell-surface coreceptor of Wnt/beta-catenin signaling, which plays a pivotal role in bone formation. The Wnt-induced Fzd/LRP6 coreceptor complex recruits DVL1 polymers to the plasma membrane which, in turn, recruits the AXIN1/GSK3B-complex to the cell surface promoting the formation of signalsomes and inhibiting AXIN1/GSK3-mediated phosphorylation and destruction of beta-catenin. Required for posterior patterning of the epiblast during gastrulation (By similarity).

## Reactions it takes part in
WNT8A+WNT8B complex => Frizzled receptor complex + DKK1+LRP6 complex + DKK2+LRP6 complex